Glycan: (Gal)3 (GlcNAc)4 (Man)3 (Neu5Ac)2
KEGG glycan G02665

Properties
Mass: 2386.2
Composition: (Gal)3 (GlcNAc)4 (Man)3 (Neu5Ac)2

Cross-references
CCSD
GlyTouCan: G39951CP
JCGGDB: JCGG-STR009650
